Ethanol degradation in Macroscelides proboscideus (Short-eared elephant shrew)

Class: Alcohol metabolism

Sub-pathway: acetate from ethanol
Step 2 of 2: Aldehyde dehydrogenase, cytosolic 1, gene ALDH1, UniProt Q29490, EC 1.2.1.3
  an aldehyde + NAD(+) + H2O = a carboxylate + NADH + 2 H(+) [RHEA:16185]
  Location: Cytoplasm
Step 2 of 2: Aldehyde dehydrogenase, cytosolic 2, UniProt Q29491, EC 1.2.1.3
  an aldehyde + NAD(+) + H2O = a carboxylate + NADH + 2 H(+) [RHEA:16185]
  Location: Cytoplasm
